Fatty Acid Elongation (Saturated) (SMP0394067)

Organism: Escherichia coli ED1a
Category: Metabolite Pathway / Metabolic

Summary:
The fatty acid elongation pathway shows an elongation cycle of an acyl-ACP chain by adding two carbons. Acetoacetyl-acp is produced from interaction of 3-oxoacyl-acp synthase 3 with malonyl-acp and Acetyl-CoA, and then Acetoacetyl-acp produce a 3-oxoacyl acp spontaneously. 3-oxoacyl acp will undergo the cycles of the elongation. The first step is converting the oxoacyl acp into a (3R) 3-hydroxyacyl(acp) through a 3-oxoacyl[acp] reductase.This second step converts the hydroxyacyl into a trans 2 enoyl acp through a protein complex conformed of a hydroxomyristoyl dehydratase and a hydroxydecanoyl dehydratase. The third step can be reached through two different reactions with a enoyl-acp reductase, involving NADPH or NADH. This leads to the production of a 2,3,4-saturated fatty acyl acp. For the final step the 2,3,4 fatty acyl acp is turned into a oxoacyl acp through a 3-oxoacyl acp synthase protein complex. The products of multiple of the elongation cycle are phospholipids, lipoproteins (saturated fatty acids), lauric and other fatty acid-containing compounds.

Proteins:
Pyruvate dehydrogenase

Genes in the diagram:
accA, accD, accC, accB, fabD, fabH, fabG, fabA, fabZ, fabI

Compounds and other labels in the diagram:
(3R)-3-Hydroxyacyl-[acyl-carrier protein] ; 2,3,4-saturated fatty acyl-[acp] ; 3-Oxoacyl-[acyl-carrier protein]; acetoacetyl-[acp]; Acetyl-CoA; Adenosine diphosphate; Adenosine triphosphate; a holo-[acyl-carrier protein]; a malonyl-[acp]; Carbon dioxide; Coenzyme A; Fatty acid; Hydrogen carbonate; Hydrogen Ion; Malonyl-CoA; NAD; NADH; NADP; NADPH; Phosphate; trans-2-enoyl-[acyl-carrier protein]; Water

References:
PMID 1355089, PMID 9339543, PMID 9278503, PMID 3040739, PMID 3040734, PMID 9205837, PMID 1682920, PMID 1370469, PMID 2660106, PMID 2575489, PMID 1339356, PMID 1314802, PMID 7700236, PMID 1551888, PMID 16738553, PMID 14996818, PMID 1556094, PMID 8905232, PMID 2832401, PMID 1505031, PMID 3277952